3-(2-hydroxy-4-(1,1-dimethylheptyl)phenyl)-4-(3-hydroxypropyl)cyclohexanol (part 1 of 3)
Mus musculus, Comparative Toxicogenomics Database, MeSH C054649

3-(2-hydroxy-4-(1,1-dimethylheptyl)phenyl)-4-(3-hydroxypropyl)cyclohexanol results in increased expression of mRNA:
- Cyp51, Dhcr7, Fdft1, Hmgcs1, Mvd, Nsdhl, Sqle (PMID 38942151)
- Cnr1, Cnr2 (PMID 32832534)
- Th (PMID 17540007)

3-(2-hydroxy-4-(1,1-dimethylheptyl)phenyl)-4-(3-hydroxypropyl)cyclohexanol results in increased expression of:
- Ccl2, Ccl3, Cxcl1, Cxcl10, Il1b, Il6, Irf5, Nlrp3, Tnf (PMID 32832534)

3-(2-hydroxy-4-(1,1-dimethylheptyl)phenyl)-4-(3-hydroxypropyl)cyclohexanol results in increased phosphorylation of protein:
- Mapk1, Mapk3, Mapk8 (PMID 18950629)

3-(2-hydroxy-4-(1,1-dimethylheptyl)phenyl)-4-(3-hydroxypropyl)cyclohexanol affects the expression of mRNA:
- Penk, Pomc, Th (PMID 12641731)

3-(2-hydroxy-4-(1,1-dimethylheptyl)phenyl)-4-(3-hydroxypropyl)cyclohexanol binds to protein:
- Cnr1 (PMID 16113085)
- Cnr2 (PMID 10688601)

3-(2-hydroxy-4-(1,1-dimethylheptyl)phenyl)-4-(3-hydroxypropyl)cyclohexanol results in decreased expression of mRNA:
- Gli1, Shh (PMID 31690747)

3-(2-hydroxy-4-(1,1-dimethylheptyl)phenyl)-4-(3-hydroxypropyl)cyclohexanol results in increased activity of protein:
- Casp3 (PMID 24211273)

3-(2-hydroxy-4-(1,1-dimethylheptyl)phenyl)-4-(3-hydroxypropyl)cyclohexanol affects the expression of protein:
- Cnr1 (PMID 15107186)

3-(2-hydroxy-4-(1,1-dimethylheptyl)phenyl)-4-(3-hydroxypropyl)cyclohexanol affects the localization of protein:
- Cnr1 (PMID 27513693)

3-(2-hydroxy-4-(1,1-dimethylheptyl)phenyl)-4-(3-hydroxypropyl)cyclohexanol results in increased secretion of protein:
- Il2 (PMID 11809870)

3-(2-hydroxy-4-(1,1-dimethylheptyl)phenyl)-4-(3-hydroxypropyl)cyclohexanol results in increased lipidation of protein:
- Map1lc3b (PMID 38942151)

3-(2-hydroxy-4-(1,1-dimethylheptyl)phenyl)-4-(3-hydroxypropyl)cyclohexanol results in increased expression of protein:
- Sqstm1 (PMID 38942151)

3-(2-hydroxy-4-(1,1-dimethylheptyl)phenyl)-4-(3-hydroxypropyl)cyclohexanol results in increased cleavage of protein:
- Srebf2 (PMID 38942151)

Interactions in context:
- Rimonabant inhibits the reaction [3-(2-hydroxy-4-(1,1-dimethylheptyl)phenyl)-4-(3-hydroxypropyl)cyclohexanol results in increased expression of CCL2] (PMID 32832534)
- Rimonabant inhibits the reaction [3-(2-hydroxy-4-(1,1-dimethylheptyl)phenyl)-4-(3-hydroxypropyl)cyclohexanol results in increased expression of CCL3] (PMID 32832534)
- 3-(2-hydroxy-4-(1,1-dimethylheptyl)phenyl)-4-(3-hydroxypropyl)cyclohexanol inhibits the reaction [IFNG protein results in increased expression of CIITA mRNA] (PMID 14757364)
- 1-pentyl-3-(1-naphthoyl)indole inhibits the reaction [3-(2-hydroxy-4-(1,1-dimethylheptyl)phenyl)-4-(3-hydroxypropyl)cyclohexanol binds to CNR1 protein] (PMID 27527584)
- 3-(2-hydroxy-4-(1,1-dimethylheptyl)phenyl)-4-(3-hydroxypropyl)cyclohexanol binds to and results in decreased activity of CNR1 protein (PMID 16148442)
- 3-(2-hydroxy-4-(1,1-dimethylheptyl)phenyl)-4-(3-hydroxypropyl)cyclohexanol binds to and results in increased activity of CNR1 protein (PMID 12560108, 18536748, 27307500)
- [3-(2-hydroxy-4-(1,1-dimethylheptyl)phenyl)-4-(3-hydroxypropyl)cyclohexanol binds to and results in increased activity of CNR1 protein] inhibits the reaction [Lipopolysaccharides results in increased abundance of Nitric Oxide] (PMID 11891798)
- [3-(2-hydroxy-4-(1,1-dimethylheptyl)phenyl)-4-(3-hydroxypropyl)cyclohexanol binds to and results in increased activity of CNR1 protein] which affects the expression of FOS protein (PMID 15280883)
- [3-(2-hydroxy-4-(1,1-dimethylheptyl)phenyl)-4-(3-hydroxypropyl)cyclohexanol binds to and results in increased activity of CNR1 protein] which results in increased expression of FOS protein (PMID 12560108)
- [3-(2-hydroxy-4-(1,1-dimethylheptyl)phenyl)-4-(3-hydroxypropyl)cyclohexanol co-treated with 3-(2-hydroxy-4-(1,1-dimethylheptyl)phenyl)-4-(3-hydroxypropyl)cyclohexanol deficiency] results in increased expression of CNR1 mRNA (PMID 29624642)
- 6-methyl-3-(2-nitro-1-(thiophen-2-yl)propyl)-2-phenyl-1H-indole promotes the reaction [3-(2-hydroxy-4-(1,1-dimethylheptyl)phenyl)-4-(3-hydroxypropyl)cyclohexanol binds to CNR1 protein] (PMID 26052038)
- AB-FUBINACA inhibits the reaction [3-(2-hydroxy-4-(1,1-dimethylheptyl)phenyl)-4-(3-hydroxypropyl)cyclohexanol binds to CNR1 protein] (PMID 28597570)
- [AM 251 binds to and results in decreased activity of CNR1 protein] which results in decreased susceptibility to 3-(2-hydroxy-4-(1,1-dimethylheptyl)phenyl)-4-(3-hydroxypropyl)cyclohexanol (PMID 21907772, 24211273)
- Cannabidiol inhibits the reaction [[3-(2-hydroxy-4-(1,1-dimethylheptyl)phenyl)-4-(3-hydroxypropyl)cyclohexanol co-treated with 3-(2-hydroxy-4-(1,1-dimethylheptyl)phenyl)-4-(3-hydroxypropyl)cyclohexanol deficiency] results in increased expression of CNR1 mRNA] (PMID 29624642)
- CNR1 protein affects the reaction [3-(2-hydroxy-4-(1,1-dimethylheptyl)phenyl)-4-(3-hydroxypropyl)cyclohexanol results in increased expression of TH mRNA] (PMID 17540007)
- CNR1 protein affects the susceptibility to 3-(2-hydroxy-4-(1,1-dimethylheptyl)phenyl)-4-(3-hydroxypropyl)cyclohexanol (PMID 24211273, 32852544)
- CNRIP1 protein inhibits the reaction [3-(2-hydroxy-4-(1,1-dimethylheptyl)phenyl)-4-(3-hydroxypropyl)cyclohexanol affects the localization of CNR1 protein] (PMID 27513693)
- Dronabinol inhibits the reaction [3-(2-hydroxy-4-(1,1-dimethylheptyl)phenyl)-4-(3-hydroxypropyl)cyclohexanol binds to CNR1 protein] (PMID 20600638, 27527584)
- N-(1-adamantyl)-1-pentylindazole-3-carboxamide analog inhibits the reaction [3-(2-hydroxy-4-(1,1-dimethylheptyl)phenyl)-4-(3-hydroxypropyl)cyclohexanol binds to CNR1 protein] (PMID 27527584)
- N-(1-adamantyl)-1-pentylindazole-3-carboxamide inhibits the reaction [3-(2-hydroxy-4-(1,1-dimethylheptyl)phenyl)-4-(3-hydroxypropyl)cyclohexanol binds to CNR1 protein] (PMID 27527584)
- N-(adamantan-1-yl)-1-(5-fluoropentyl)-1H-indole-3-carboxamide inhibits the reaction [3-(2-hydroxy-4-(1,1-dimethylheptyl)phenyl)-4-(3-hydroxypropyl)cyclohexanol binds to CNR1 protein] (PMID 28597570)
- Rimonabant inhibits the reaction [3-(2-hydroxy-4-(1,1-dimethylheptyl)phenyl)-4-(3-hydroxypropyl)cyclohexanol binds to and results in increased activity of CNR1 protein] (PMID 18536748)
- Rimonabant inhibits the reaction [[3-(2-hydroxy-4-(1,1-dimethylheptyl)phenyl)-4-(3-hydroxypropyl)cyclohexanol binds to and results in increased activity of CNR1 protein] inhibits the reaction [Lipopolysaccharides results in increased transport of Nitric Oxide]] (PMID 11891798)
- Rimonabant inhibits the reaction [3-(2-hydroxy-4-(1,1-dimethylheptyl)phenyl)-4-(3-hydroxypropyl)cyclohexanol results in increased expression of CNR1 mRNA] (PMID 32832534)
- 1-pentyl-3-(1-naphthoyl)indole inhibits the reaction [3-(2-hydroxy-4-(1,1-dimethylheptyl)phenyl)-4-(3-hydroxypropyl)cyclohexanol binds to CNR2 protein] (PMID 27527584)
- 3-(2-cyano-3-(trifluoromethyl)phenoxy)phenyl-4,4,4-trifluoro-1-butanesulfonate analog inhibits the reaction [3-(2-hydroxy-4-(1,1-dimethylheptyl)phenyl)-4-(3-hydroxypropyl)cyclohexanol binds to CNR2 protein] (PMID 21880487)
- 3-(2-hydroxy-4-(1,1-dimethylheptyl)phenyl)-4-(3-hydroxypropyl)cyclohexanol binds to and results in increased activity of CNR2 protein (PMID 27194477)
- [3-(2-hydroxy-4-(1,1-dimethylheptyl)phenyl)-4-(3-hydroxypropyl)cyclohexanol co-treated with 3-(2-hydroxy-4-(1,1-dimethylheptyl)phenyl)-4-(3-hydroxypropyl)cyclohexanol deficiency] results in decreased expression of CNR2 mRNA (PMID 29624642)
- AB-FUBINACA inhibits the reaction [3-(2-hydroxy-4-(1,1-dimethylheptyl)phenyl)-4-(3-hydroxypropyl)cyclohexanol binds to CNR2 protein] (PMID 28597570)
- Cannabidiol inhibits the reaction [[3-(2-hydroxy-4-(1,1-dimethylheptyl)phenyl)-4-(3-hydroxypropyl)cyclohexanol co-treated with 3-(2-hydroxy-4-(1,1-dimethylheptyl)phenyl)-4-(3-hydroxypropyl)cyclohexanol deficiency] results in decreased expression of CNR2 mRNA] (PMID 29624642)
- CNR2 protein affects the susceptibility to 3-(2-hydroxy-4-(1,1-dimethylheptyl)phenyl)-4-(3-hydroxypropyl)cyclohexanol (PMID 30504240)
- dibenzofuran analog inhibits the reaction [3-(2-hydroxy-4-(1,1-dimethylheptyl)phenyl)-4-(3-hydroxypropyl)cyclohexanol binds to CNR2 protein] (PMID 21880487)
- Dronabinol inhibits the reaction [3-(2-hydroxy-4-(1,1-dimethylheptyl)phenyl)-4-(3-hydroxypropyl)cyclohexanol binds to CNR2 protein] (PMID 27527584)
- N-(1-adamantyl)-1-pentylindazole-3-carboxamide analog inhibits the reaction [3-(2-hydroxy-4-(1,1-dimethylheptyl)phenyl)-4-(3-hydroxypropyl)cyclohexanol binds to CNR2 protein] (PMID 27527584)
- N-(1-adamantyl)-1-pentylindazole-3-carboxamide inhibits the reaction [3-(2-hydroxy-4-(1,1-dimethylheptyl)phenyl)-4-(3-hydroxypropyl)cyclohexanol binds to CNR2 protein] (PMID 27527584)
- N-(adamantan-1-yl)-1-(5-fluoropentyl)-1H-indole-3-carboxamide inhibits the reaction [3-(2-hydroxy-4-(1,1-dimethylheptyl)phenyl)-4-(3-hydroxypropyl)cyclohexanol binds to CNR2 protein] (PMID 28597570)
- Rimonabant inhibits the reaction [3-(2-hydroxy-4-(1,1-dimethylheptyl)phenyl)-4-(3-hydroxypropyl)cyclohexanol results in increased expression of CXCL1] (PMID 32832534)
- Rimonabant inhibits the reaction [3-(2-hydroxy-4-(1,1-dimethylheptyl)phenyl)-4-(3-hydroxypropyl)cyclohexanol results in increased expression of CXCL10] (PMID 32832534)
- Clonidine inhibits the reaction [3-(2-hydroxy-4-(1,1-dimethylheptyl)phenyl)-4-(3-hydroxypropyl)cyclohexanol results in increased expression of FOS protein] (PMID 12560108)
- Prazosin inhibits the reaction [3-(2-hydroxy-4-(1,1-dimethylheptyl)phenyl)-4-(3-hydroxypropyl)cyclohexanol results in increased expression of FOS protein] (PMID 12560108)
- Rimonabant inhibits the reaction [3-(2-hydroxy-4-(1,1-dimethylheptyl)phenyl)-4-(3-hydroxypropyl)cyclohexanol results in increased expression of FOS protein] (PMID 12560108)
- Rimonabant inhibits the reaction [3-(2-hydroxy-4-(1,1-dimethylheptyl)phenyl)-4-(3-hydroxypropyl)cyclohexanol results in increased expression of IL1B] (PMID 32832534)
- Rimonabant inhibits the reaction [3-(2-hydroxy-4-(1,1-dimethylheptyl)phenyl)-4-(3-hydroxypropyl)cyclohexanol results in increased expression of IL6] (PMID 32832534)
- Rimonabant inhibits the reaction [3-(2-hydroxy-4-(1,1-dimethylheptyl)phenyl)-4-(3-hydroxypropyl)cyclohexanol results in increased expression of IRF5] (PMID 32832534)
- bisindolylmaleimide I promotes the reaction [3-(2-hydroxy-4-(1,1-dimethylheptyl)phenyl)-4-(3-hydroxypropyl)cyclohexanol results in increased phosphorylation of MAPK1 protein] (PMID 18950629)
- Rimonabant inhibits the reaction [3-(2-hydroxy-4-(1,1-dimethylheptyl)phenyl)-4-(3-hydroxypropyl)cyclohexanol results in increased phosphorylation of MAPK1 protein] (PMID 18950629)
- Wortmannin inhibits the reaction [3-(2-hydroxy-4-(1,1-dimethylheptyl)phenyl)-4-(3-hydroxypropyl)cyclohexanol results in increased phosphorylation of MAPK1 protein] (PMID 18950629)
- bisindolylmaleimide I promotes the reaction [3-(2-hydroxy-4-(1,1-dimethylheptyl)phenyl)-4-(3-hydroxypropyl)cyclohexanol results in increased phosphorylation of MAPK3 protein] (PMID 18950629)
- Rimonabant inhibits the reaction [3-(2-hydroxy-4-(1,1-dimethylheptyl)phenyl)-4-(3-hydroxypropyl)cyclohexanol results in increased phosphorylation of MAPK3 protein] (PMID 18950629)
- Wortmannin inhibits the reaction [3-(2-hydroxy-4-(1,1-dimethylheptyl)phenyl)-4-(3-hydroxypropyl)cyclohexanol results in increased phosphorylation of MAPK3 protein] (PMID 18950629)
- Rimonabant inhibits the reaction [3-(2-hydroxy-4-(1,1-dimethylheptyl)phenyl)-4-(3-hydroxypropyl)cyclohexanol results in increased phosphorylation of MAPK8 protein] (PMID 18950629)
- Wortmannin inhibits the reaction [3-(2-hydroxy-4-(1,1-dimethylheptyl)phenyl)-4-(3-hydroxypropyl)cyclohexanol results in increased phosphorylation of MAPK8 protein] (PMID 18950629)
- Rimonabant inhibits the reaction [3-(2-hydroxy-4-(1,1-dimethylheptyl)phenyl)-4-(3-hydroxypropyl)cyclohexanol results in increased expression of NLRP3] (PMID 32832534)
- 3-(2-hydroxy-4-(1,1-dimethylheptyl)phenyl)-4-(3-hydroxypropyl)cyclohexanol inhibits the reaction [Lipopolysaccharides results in increased expression of NOS2 mRNA] (PMID 11891798)
- 3-(2-hydroxy-4-(1,1-dimethylheptyl)phenyl)-4-(3-hydroxypropyl)cyclohexanol inhibits the reaction [Lipopolysaccharides results in increased expression of NOS2 protein] (PMID 11891798)
- NRG1 results in decreased susceptibility to 3-(2-hydroxy-4-(1,1-dimethylheptyl)phenyl)-4-(3-hydroxypropyl)cyclohexanol (PMID 20701826)
- [3-(2-hydroxy-4-(1,1-dimethylheptyl)phenyl)-4-(3-hydroxypropyl)cyclohexanol co-treated with 3-(2-hydroxy-4-(1,1-dimethylheptyl)phenyl)-4-(3-hydroxypropyl)cyclohexanol deficiency] results in increased expression of OPRM1 mRNA (PMID 29624642)
- Cannabidiol inhibits the reaction [[3-(2-hydroxy-4-(1,1-dimethylheptyl)phenyl)-4-(3-hydroxypropyl)cyclohexanol co-treated with 3-(2-hydroxy-4-(1,1-dimethylheptyl)phenyl)-4-(3-hydroxypropyl)cyclohexanol deficiency] results in increased expression of OPRM1 mRNA] (PMID 29624642)
- [3-(2-hydroxy-4-(1,1-dimethylheptyl)phenyl)-4-(3-hydroxypropyl)cyclohexanol co-treated with 3-(2-hydroxy-4-(1,1-dimethylheptyl)phenyl)-4-(3-hydroxypropyl)cyclohexanol deficiency] results in decreased expression of TH mRNA (PMID 29624642)
- Cannabidiol inhibits the reaction [[3-(2-hydroxy-4-(1,1-dimethylheptyl)phenyl)-4-(3-hydroxypropyl)cyclohexanol co-treated with 3-(2-hydroxy-4-(1,1-dimethylheptyl)phenyl)-4-(3-hydroxypropyl)cyclohexanol deficiency] results in decreased expression of TH mRNA] (PMID 29624642)
- Rimonabant inhibits the reaction [3-(2-hydroxy-4-(1,1-dimethylheptyl)phenyl)-4-(3-hydroxypropyl)cyclohexanol results in increased expression of TNF] (PMID 32832534)

Effects on cell and tissue processes:
- [3-(2-hydroxy-4-(1,1-dimethylheptyl)phenyl)-4-(3-hydroxypropyl)cyclohexanol binds to and results in increased activity of CNR2 protein] inhibits the reaction [Colforsin results in increased activation of adenylate cyclase activity], in HEK293 Cells (PMID 27194477)
- [3-(2-hydroxy-4-(1,1-dimethylheptyl)phenyl)-4-(3-hydroxypropyl)cyclohexanol binds to and results in increased activity of CNR2 protein] inhibits the reaction [[Colforsin results in increased activation of adenylate cyclase activity] which results in increased abundance of Cyclic AMP], in HEK293 Cells (PMID 27194477)
- Pertussis Toxin inhibits the reaction [3-(2-hydroxy-4-(1,1-dimethylheptyl)phenyl)-4-(3-hydroxypropyl)cyclohexanol inhibits the reaction [Colforsin results in increased activation of adenylate cyclase activity]], in HEK293 Cells (PMID 27194477)
- Pertussis Toxin inhibits the reaction [3-(2-hydroxy-4-(1,1-dimethylheptyl)phenyl)-4-(3-hydroxypropyl)cyclohexanol inhibits the reaction [[Colforsin results in increased activation of adenylate cyclase activity] which results in increased abundance of Cyclic AMP]], in HEK293 Cells (PMID 27194477)
- 3-(2-hydroxy-4-(1,1-dimethylheptyl)phenyl)-4-(3-hydroxypropyl)cyclohexanol affects activation of cysteine-type endopeptidase activity involved in apoptotic process, in Prosencephalon, Neurons, Cells, Cultured (PMID 24211273)
- 3-(2-hydroxy-4-(1,1-dimethylheptyl)phenyl)-4-(3-hydroxypropyl)cyclohexanol affects acylglycerol metabolic process, in Corpus Striatum (PMID 30542263)
- 3-(2-hydroxy-4-(1,1-dimethylheptyl)phenyl)-4-(3-hydroxypropyl)cyclohexanol affects acylglycerol metabolic process, in Hippocampus (PMID 30542263)
- 3-(2-hydroxy-4-(1,1-dimethylheptyl)phenyl)-4-(3-hydroxypropyl)cyclohexanol affects acylglycerol metabolic process, in Cerebellum (PMID 30542263)
- 3-(2-hydroxy-4-(1,1-dimethylheptyl)phenyl)-4-(3-hydroxypropyl)cyclohexanol affects acylglycerol metabolic process, in Thalamus (PMID 30542263)
- 3-(2-hydroxy-4-(1,1-dimethylheptyl)phenyl)-4-(3-hydroxypropyl)cyclohexanol affects acylglycerol metabolic process, in Cerebral Cortex (PMID 30542263)
- 3-(2-hydroxy-4-(1,1-dimethylheptyl)phenyl)-4-(3-hydroxypropyl)cyclohexanol affects acylglycerol metabolic process, in Hypothalamus (PMID 30542263)
- 3-(2-hydroxy-4-(1,1-dimethylheptyl)phenyl)-4-(3-hydroxypropyl)cyclohexanol affects acylglycerol metabolic process, in Mesencephalon (PMID 30542263)
- 3-(2-hydroxy-4-(1,1-dimethylheptyl)phenyl)-4-(3-hydroxypropyl)cyclohexanol affects acylglycerol metabolic process, in Brain Stem (PMID 30542263)
- [3-(2-hydroxy-4-(1,1-dimethylheptyl)phenyl)-4-(3-hydroxypropyl)cyclohexanol affects acylglycerol metabolic process] which results in decreased abundance of 2-linoleoylglycerol, in Corpus Striatum (PMID 30542263)
- [3-(2-hydroxy-4-(1,1-dimethylheptyl)phenyl)-4-(3-hydroxypropyl)cyclohexanol affects acylglycerol metabolic process] which results in decreased abundance of 2-linoleoylglycerol, in Hippocampus (PMID 30542263)
- [3-(2-hydroxy-4-(1,1-dimethylheptyl)phenyl)-4-(3-hydroxypropyl)cyclohexanol affects acylglycerol metabolic process] which results in decreased abundance of 2-linoleoylglycerol, in Cerebellum (PMID 30542263)
- [3-(2-hydroxy-4-(1,1-dimethylheptyl)phenyl)-4-(3-hydroxypropyl)cyclohexanol affects acylglycerol metabolic process] which results in decreased abundance of 2-linoleoylglycerol, in Thalamus (PMID 30542263)
- [3-(2-hydroxy-4-(1,1-dimethylheptyl)phenyl)-4-(3-hydroxypropyl)cyclohexanol affects acylglycerol metabolic process] which results in decreased abundance of 2-linoleoylglycerol, in Cerebral Cortex (PMID 30542263)
- [3-(2-hydroxy-4-(1,1-dimethylheptyl)phenyl)-4-(3-hydroxypropyl)cyclohexanol affects acylglycerol metabolic process] which results in decreased abundance of 2-linoleoylglycerol, in Hypothalamus (PMID 30542263)
- [3-(2-hydroxy-4-(1,1-dimethylheptyl)phenyl)-4-(3-hydroxypropyl)cyclohexanol affects acylglycerol metabolic process] which results in decreased abundance of 2-linoleoylglycerol, in Mesencephalon (PMID 30542263)
- [3-(2-hydroxy-4-(1,1-dimethylheptyl)phenyl)-4-(3-hydroxypropyl)cyclohexanol affects acylglycerol metabolic process] which results in decreased abundance of 2-linoleoylglycerol, in Brain Stem (PMID 30542263)
- [3-(2-hydroxy-4-(1,1-dimethylheptyl)phenyl)-4-(3-hydroxypropyl)cyclohexanol affects acylglycerol metabolic process] which results in decreased abundance of 2-oleoylglycerol, in Hippocampus (PMID 30542263)
- [3-(2-hydroxy-4-(1,1-dimethylheptyl)phenyl)-4-(3-hydroxypropyl)cyclohexanol affects acylglycerol metabolic process] which results in decreased abundance of 2-oleoylglycerol, in Cerebellum (PMID 30542263)
- [3-(2-hydroxy-4-(1,1-dimethylheptyl)phenyl)-4-(3-hydroxypropyl)cyclohexanol affects acylglycerol metabolic process] which results in decreased abundance of 2-oleoylglycerol, in Thalamus (PMID 30542263)
- [3-(2-hydroxy-4-(1,1-dimethylheptyl)phenyl)-4-(3-hydroxypropyl)cyclohexanol affects acylglycerol metabolic process] which results in decreased abundance of 2-oleoylglycerol, in Cerebral Cortex (PMID 30542263)
- [3-(2-hydroxy-4-(1,1-dimethylheptyl)phenyl)-4-(3-hydroxypropyl)cyclohexanol affects acylglycerol metabolic process] which results in decreased abundance of 2-oleoylglycerol, in Hypothalamus (PMID 30542263)
- [3-(2-hydroxy-4-(1,1-dimethylheptyl)phenyl)-4-(3-hydroxypropyl)cyclohexanol affects acylglycerol metabolic process] which results in decreased abundance of 2-oleoylglycerol, in Mesencephalon (PMID 30542263)
- [3-(2-hydroxy-4-(1,1-dimethylheptyl)phenyl)-4-(3-hydroxypropyl)cyclohexanol affects acylglycerol metabolic process] which results in decreased abundance of 2-oleoylglycerol, in Brain Stem (PMID 30542263)
- [3-(2-hydroxy-4-(1,1-dimethylheptyl)phenyl)-4-(3-hydroxypropyl)cyclohexanol affects acylglycerol metabolic process] which results in decreased abundance of 2-palmitoylglycerol, in Brain Stem (PMID 30542263)
- [3-(2-hydroxy-4-(1,1-dimethylheptyl)phenyl)-4-(3-hydroxypropyl)cyclohexanol affects acylglycerol metabolic process] which results in decreased abundance of glyceryl 2-arachidonate, in Corpus Striatum (PMID 30542263)
- [3-(2-hydroxy-4-(1,1-dimethylheptyl)phenyl)-4-(3-hydroxypropyl)cyclohexanol affects acylglycerol metabolic process] which results in decreased abundance of glyceryl 2-arachidonate, in Thalamus (PMID 30542263)
- [3-(2-hydroxy-4-(1,1-dimethylheptyl)phenyl)-4-(3-hydroxypropyl)cyclohexanol affects acylglycerol metabolic process] which results in decreased abundance of glyceryl 2-arachidonate, in Hypothalamus (PMID 30542263)
- [3-(2-hydroxy-4-(1,1-dimethylheptyl)phenyl)-4-(3-hydroxypropyl)cyclohexanol affects acylglycerol metabolic process] which results in decreased abundance of glyceryl 2-arachidonate, in Mesencephalon (PMID 30542263)
- [3-(2-hydroxy-4-(1,1-dimethylheptyl)phenyl)-4-(3-hydroxypropyl)cyclohexanol affects acylglycerol metabolic process] which results in decreased abundance of glyceryl 2-arachidonate, in Brain Stem (PMID 30542263)
- [3-(2-hydroxy-4-(1,1-dimethylheptyl)phenyl)-4-(3-hydroxypropyl)cyclohexanol affects acylglycerol metabolic process] which results in increased abundance of 2-palmitoylglycerol, in Hypothalamus (PMID 30542263)
- [3-(2-hydroxy-4-(1,1-dimethylheptyl)phenyl)-4-(3-hydroxypropyl)cyclohexanol binds to and results in increased activity of CNR2 protein] which results in increased adenylate cyclase-inhibiting G protein-coupled acetylcholine receptor signaling pathway, in HEK293 Cells (PMID 27194477)
- Pertussis Toxin inhibits the reaction [3-(2-hydroxy-4-(1,1-dimethylheptyl)phenyl)-4-(3-hydroxypropyl)cyclohexanol results in increased adenylate cyclase-inhibiting G protein-coupled acetylcholine receptor signaling pathway], in HEK293 Cells (PMID 27194477)
- 3-(2-hydroxy-4-(1,1-dimethylheptyl)phenyl)-4-(3-hydroxypropyl)cyclohexanol affects arachidonic acid metabolic process, in Corpus Striatum (PMID 30542263)
- 3-(2-hydroxy-4-(1,1-dimethylheptyl)phenyl)-4-(3-hydroxypropyl)cyclohexanol affects arachidonic acid metabolic process, in Hippocampus (PMID 30542263)
- 3-(2-hydroxy-4-(1,1-dimethylheptyl)phenyl)-4-(3-hydroxypropyl)cyclohexanol affects arachidonic acid metabolic process, in Cerebellum (PMID 30542263)
- 3-(2-hydroxy-4-(1,1-dimethylheptyl)phenyl)-4-(3-hydroxypropyl)cyclohexanol affects arachidonic acid metabolic process, in Thalamus (PMID 30542263)
- 3-(2-hydroxy-4-(1,1-dimethylheptyl)phenyl)-4-(3-hydroxypropyl)cyclohexanol affects arachidonic acid metabolic process, in Cerebral Cortex (PMID 30542263)
- 3-(2-hydroxy-4-(1,1-dimethylheptyl)phenyl)-4-(3-hydroxypropyl)cyclohexanol affects arachidonic acid metabolic process, in Hypothalamus (PMID 30542263)
- 3-(2-hydroxy-4-(1,1-dimethylheptyl)phenyl)-4-(3-hydroxypropyl)cyclohexanol affects arachidonic acid metabolic process, in Mesencephalon (PMID 30542263)
- 3-(2-hydroxy-4-(1,1-dimethylheptyl)phenyl)-4-(3-hydroxypropyl)cyclohexanol affects arachidonic acid metabolic process, in Brain Stem (PMID 30542263)
- [3-(2-hydroxy-4-(1,1-dimethylheptyl)phenyl)-4-(3-hydroxypropyl)cyclohexanol affects arachidonic acid metabolic process] which results in decreased abundance of anandamide, in Hippocampus (PMID 30542263)
- [3-(2-hydroxy-4-(1,1-dimethylheptyl)phenyl)-4-(3-hydroxypropyl)cyclohexanol affects arachidonic acid metabolic process] which results in decreased abundance of anandamide, in Cerebellum (PMID 30542263)
- [3-(2-hydroxy-4-(1,1-dimethylheptyl)phenyl)-4-(3-hydroxypropyl)cyclohexanol affects arachidonic acid metabolic process] which results in decreased abundance of anandamide, in Cerebral Cortex (PMID 30542263)
- [3-(2-hydroxy-4-(1,1-dimethylheptyl)phenyl)-4-(3-hydroxypropyl)cyclohexanol affects arachidonic acid metabolic process] which results in decreased abundance of anandamide, in Hypothalamus (PMID 30542263)
- [3-(2-hydroxy-4-(1,1-dimethylheptyl)phenyl)-4-(3-hydroxypropyl)cyclohexanol affects arachidonic acid metabolic process] which results in decreased abundance of anandamide, in Mesencephalon (PMID 30542263)
- [3-(2-hydroxy-4-(1,1-dimethylheptyl)phenyl)-4-(3-hydroxypropyl)cyclohexanol affects arachidonic acid metabolic process] which results in decreased abundance of arachidonoyltaurine, in Corpus Striatum (PMID 30542263)
- [3-(2-hydroxy-4-(1,1-dimethylheptyl)phenyl)-4-(3-hydroxypropyl)cyclohexanol affects arachidonic acid metabolic process] which results in decreased abundance of arachidonoyltaurine, in Hippocampus (PMID 30542263)
- [3-(2-hydroxy-4-(1,1-dimethylheptyl)phenyl)-4-(3-hydroxypropyl)cyclohexanol affects arachidonic acid metabolic process] which results in decreased abundance of arachidonoyltaurine, in Cerebellum (PMID 30542263)
